HPSE (Homo sapiens): relations recorded in Comparative Toxicogenomics Database
This database curates links between chemicals and genes. Its gene-to-gene pairs are inferred by rule, often only because both genes are linked to the same chemical, so the cited papers may not show a direct effect.

HPSE changes the state of CCL5 [PMID 17121850, 21963154]; CXCL1 [PMID 17121850]; FGF1 [PMID 12604602, 17121850]; FGF2 [PMID 15958608, 17121850]; FGF4 [PMID 15769253, 17121850]; FGF7 [PMID 15769253, 17121850]; FGF8 [PMID 15769253, 17121850]; FGFR1 [PMID 12604602, 17121850]; FGFR4 [PMID 11278860, 17121850]; VEGFA [PMID 17121850, 20067761].
HPSE controls production of heparan sulfate [PMID 17121850].
HPSE has its expression controlled by INS [PMID 28628672]; NOG [PMID 27188386]; TGFB1 [PMID 30165855].
HPSE is affected by (R)-amygdalin [PMID 36457260]; 17beta-estradiol [PMID 18191855, 30165855]; 2,3,7,8-tetrachlorodibenzodioxine [PMID 20106945, 32109520, 33387578]; 3-isobutyl-1-methyl-7H-xanthine [PMID 28628672]; 5-aza-2'-deoxycytidine [PMID 18320071]; Arsenic [PMID 32525701]; Lactic Acid [PMID 30851411]; N(alpha)-methyl-L-tryptophan [PMID 31054353]; Resveratrol [PMID 23557933]; acrolein [PMID 32699268, 32845096]; aflatoxin B1 [PMID 20106945, 30157460]; aldehyde [PMID 25014914]; all-trans-retinoic acid [PMID 21934132]; alpha-pinene [PMID 32699268]; aristolochic acid A [PMID 33212167]; benzo[a]pyrene [PMID 27901495]; bisphenol A [PMID 28628672]; butanal [PMID 26079696]; cisplatin [PMID 27392435]; cobalt dichloride [PMID 22956610]; dexamethasone [PMID 28628672]; dorsomorphin [PMID 27188386]; folic acid [PMID 21867686]; heparin; hydralazine [PMID 17183730].
HPSE is affected by indometacin [PMID 28628672]; lipopolysaccharide [PMID 35953652]; methylarsonous acid [PMID 24625837]; nickel atom [PMID 23195993, 24768652, 25583101]; ozone [PMID 32699268, 32845096]; paracetamol [PMID 21420995]; pentanal [PMID 26079696]; phenylmercury acetate [PMID 26272509, 27188386]; potassium chromate [PMID 22714537]; potassium dichromate [PMID 23718831]; propanal [PMID 26079696]; propofol [PMID 35953652]; quercetin [PMID 20596804]; sevoflurane [PMID 35953652]; silver molecular entity [PMID 29703973]; sodium arsenite [PMID 29301061]; sulforaphane [PMID 26833863, 31838189]; temozolomide [PMID 31758290]; trichostatin A [PMID 24935251]; valproic acid [PMID 17183730, 24383497, 24896083, 24935251, 26272509, 27188386 and 2 more]; volatile organic compound [PMID 32699268]; vorinostat [PMID 18769122].